Pathway figure: CGAS-STING pathway
Paper: Unleashing the
Potential of Metal Ions in cGAS-STING
Activation: Advancing Nanomaterial-Based Tumor Immunotherapy. Xingyin Li, et al. ACS Omega. 2025 Apr 01;10(12). PMC11966298, F1
Candidate Homo sapiens genes, from OCR of the figure and alias matching: CGAS, IRF3, TNF, CXCL10, CXCL9

Caption: The cGAS-STING pathway. cGAS is activated upon recognizing free cytoplasmic DNA from host or foreign sources, using ATP and GTP to synthesize cGAMP. cGAMP binds to STING on the ER, triggering its activation and conformational change. Activated STING then moves to the Golgi, where it recruits and activates TBK1 and IKK, leading to the activation of IRF3 and NF-κB pathways, which induce the expression of interferons and cytokines, thereby enhancing the immune response
